BECN1: innate immunity interactions
Curated in InnateDB. Organism: Homo sapiens.

- BECN1 physically associates with NLRP4 (physical association). anti bait coimmunoprecipitation, epithelial cell, cervical cancer cell line, PMID 21209283